Glycolysis in Streptococcus thermophilus (strain ATCC BAA-250 / LMG 18311)

Class: Carbohydrate degradation

Sub-pathway: D-glyceraldehyde 3-phosphate and glycerone phosphate from D-glucose
Step 2 of 4: Glucose-6-phosphate isomerase, gene pgi (stu0194), UniProt Q8VVB7, EC 5.3.1.9
  alpha-D-glucose 6-phosphate = beta-D-fructose 6-phosphate [RHEA:11816]
  Location: Cytoplasm
  Function: Catalyzes the reversible isomerization of glucose-6-phosphate to fructose-6-phosphate.
  Evidence for the pathway: by sequence model

Sub-pathway: D-glyceraldehyde 3-phosphate from glycerone phosphate
Step 1 of 1: Triosephosphate isomerase, gene tpiA (stu0488), UniProt Q8VVC1, EC 5.3.1.1
  D-glyceraldehyde 3-phosphate = dihydroxyacetone phosphate [RHEA:18585]
  Location: Cytoplasm
  Function: Involved in the gluconeogenesis. Catalyzes stereospecifically the conversion of dihydroxyacetone phosphate (DHAP) to D-glyceraldehyde-3-phosphate (G3P).
  Evidence for the pathway: by sequence model

Sub-pathway: pyruvate from D-glyceraldehyde 3-phosphate
Step 2 of 5: Phosphoglycerate kinase, gene pgk (stu1782), UniProt Q8VVB6, EC 2.7.2.3
  (2R)-3-phosphoglycerate + ATP = (2R)-3-phospho-glyceroyl phosphate + ADP [RHEA:14801]
  Location: Cytoplasm
  Evidence for the pathway: by sequence model
Step 3 of 5: 2,3-bisphosphoglycerate-dependent phosphoglycerate mutase, gene gpmA (stu1204), UniProt Q8VVB5, EC 5.4.2.11
  (2R)-2-phosphoglycerate = (2R)-3-phosphoglycerate [RHEA:15901]
  Function: Catalyzes the interconversion of 2-phosphoglycerate and 3-phosphoglycerate.
  Evidence for the pathway: by sequence model
Step 4 of 5: Enolase, gene eno (stu0635), UniProt Q5M561, EC 4.2.1.11
  (2R)-2-phosphoglycerate = phosphoenolpyruvate + H2O [RHEA:10164]
  Cofactors: Mg(2+)
  Location: Cytoplasm. Secreted. Cell surface
  Function: Catalyzes the reversible conversion of 2-phosphoglycerate (2-PG) into phosphoenolpyruvate (PEP). It is essential for the degradation of carbohydrates via glycolysis.
  Evidence for the pathway: by sequence model
